VSB1 (SGD:S000003357)
GO-CAM causal activity model. Organism: Saccharomyces cerevisiae S288C.

Other statements:
- VSB1 (located in fungal-type vacuole) [high throughput direct assay: PMID 26928762]